Signal pathways of migration inhibitory factor (MIF)
Macrophage migration inhibitory factor: a potential therapeutic target for rheumatoid arthritis. Kyoung-Woon Kim, et al. Korean J Intern Med. 2016 Jul;31(4):634-642. PMC4939511, Figure 2

Signal pathways of migration inhibitory factor (MIF). MIF is induced in response to cytokine production and, after its endocytosis, can interact with intracellular proteins such as Jun activation domain-binding protein-1 (Jab1), thereby down-regulating mitogen-activated protein kinase (MAPK) signals and modulating cellular redox homeostasis. Extracellular MIF binds to the cell surface protein CD74 (invariant chain Ii). CD74 lacks a signal-transducing intracellular domain but interacts with the proteoglycan CD44, which induce the activation of Src-family kinase and MAPK/extracellular signal-regulated kinase (ERK) pathways to either activate the phosphatidylinositol 3-kinase (PI3K)/Akt pathway or initiate the p53-dependent inhibition of apoptosis. MIF also can bind and signal through G-protein-coupled chemokine receptors (GPCRs, e.g., CXCR2 and CXCR4) alone. Complex formation between CXCR2 and CD74, enabling accessory binding, appears to facilitate G protein-coupled receptor (GPCR) activation and the formation of a GPCR-receptor tyrosine kinases like signaling complex to trigger calcium influx and rapid integrin activation.

Automatic matches of the figure's words to Homo sapiens gene names (unchecked): MIF, CD74, CD44, JUN
